# 3beta-Hydroxy-5beta-pregnane-20-one
KEGG compound C11825

## Properties
  Formula: C21H34O2
  Exact mass: 318.2559
  Mol weight: 318.49

## Reactions
  3beta-Hydroxy-5beta-pregnane-20-one + NADP+ <=> 5beta-Pregnane-3,20-dione + NADPH + H+ (R06166, EC 1.1.1.277)

## Classification
  Lipids > ST  Sterol lipids > ST02 Steroids > ST0203 C21 steroids (gluco/mineralocorticoids, progestogins) and derivatives

## Cross-references
  PubChem: 13989
  ChEBI: 16229
  LIPIDMAPS: LMST02030185
  NIKKAJI: J6.568D
